MYG1 (chromosome 12 open reading frame 10)
Signalling relations curated in SPIKE. Organism: Homo sapiens.

Interacts with: HSP90AB1 (Y2H) [PMID 16263121, 17145710]